Very long-chain fatty acids dehydratase HACD
Organism: Homo sapiens
Source: UniProt family, family

Members (4):
- HACD1, HACD2, HACD3, HACD4